Curated chemical-gene interactions, Comparative Toxicogenomics Database (part 4 of 15)
Organism: Homo sapiens

- the compound inhibits the reaction [G3BP1 protein binds to CPLANE1 mRNA] (PMID 32406909)
- the compound inhibits the reaction [G3BP1 protein binds to CPS1 mRNA] (PMID 32406909)
- the compound promotes the reaction [[Ammonium Chloride results in increased abundance of Ammonia] which results in increased expression of CPS1 protein] (PMID 38703806)
- CPS1 protein affects the reaction [the compound results in increased expression of VIM protein] (PMID 38703806)
- the compound inhibits the reaction [G3BP1 protein binds to CPSF1 mRNA] (PMID 32406909)
- the compound inhibits the reaction [G3BP1 protein binds to CPSF2 mRNA] (PMID 32406909)
- the compound promotes the reaction [G3BP1 protein binds to CPSF3 mRNA] (PMID 32406909)
- the compound inhibits the reaction [G3BP1 protein binds to CRAMP1 mRNA] (PMID 32406909)
- the compound inhibits the reaction [G3BP1 protein binds to CREB1 mRNA] (PMID 32406909)
- the compound inhibits the reaction [G3BP1 protein binds to CREB3L2 mRNA] (PMID 32406909)
- the compound inhibits the reaction [G3BP1 protein binds to CREB5 mRNA] (PMID 32406909)
- 3-(4-methylphenylsulfonyl)-2-propenenitrile promotes the reaction [the compound promotes the reaction [TP53 protein binds to CREBBP protein]] (PMID 20199942)
- the compound inhibits the reaction [G3BP1 protein binds to CREBBP mRNA] (PMID 32406909)
- the compound promotes the reaction [RELA protein binds to CREBBP protein] (PMID 20199942)
- the compound promotes the reaction [TP53 protein binds to CREBBP protein] (PMID 20199942)
- the compound promotes the reaction [TP53 protein binds to EP300 protein binds to CREBBP protein] (PMID 33097607)
- the compound promotes the reaction [TP53 protein binds to EP300 protein modified form binds to CREBBP protein modified form] (PMID 33097607)
- CREBBP protein affects the reaction [the compound results in decreased expression of SQSTM1 protein] (PMID 33097607)
- CREBBP protein affects the reaction [the compound results in increased acetylation of TP53 protein] (PMID 33097607)
- CREBBP protein affects the reaction [the compound results in increased expression of and results in increased lipidation of MAP1LC3B protein] (PMID 33097607)
- CREBBP protein affects the reaction [the compound results in increased expression of DRAM1 protein] (PMID 33097607)
- HSPA9 protein inhibits the reaction [the compound promotes the reaction [TP53 protein binds to CREBBP protein]] (PMID 20199942)
- HSPA9 protein promotes the reaction [3-(4-methylphenylsulfonyl)-2-propenenitrile promotes the reaction [the compound promotes the reaction [TP53 protein binds to CREBBP protein]]] (PMID 20199942)
- HSPA9 protein promotes the reaction [the compound promotes the reaction [RELA protein binds to CREBBP protein]] (PMID 20199942)
- RELA protein inhibits the reaction [the compound promotes the reaction [TP53 protein binds to CREBBP protein]] (PMID 20199942)
- the compound inhibits the reaction [G3BP1 protein binds to CREBRF mRNA] (PMID 32406909)
- the compound inhibits the reaction [G3BP1 protein binds to CRIP2 protein] (PMID 32406909)
- the compound promotes the reaction [G3BP1 protein binds to CRIPT mRNA] (PMID 32406909)
- the compound promotes the reaction [G3BP1 protein binds to CRYL1 mRNA] (PMID 32406909)
- the compound promotes the reaction [G3BP1 protein binds to CRYZL1 mRNA] (PMID 32406909)
- the compound promotes the reaction [G3BP1 protein binds to CSE1L mRNA] (PMID 32406909)
- the compound promotes the reaction [CSNK1E protein binds to PPP1R15A protein] (PMID 29109149)
- the compound inhibits the reaction [G3BP1 protein binds to CSNK1G3 mRNA] (PMID 32406909)
- the compound promotes the reaction [G3BP1 protein binds to CSNK2B mRNA] (PMID 32406909)
- the compound inhibits the reaction [G3BP1 protein binds to CSRNP3 mRNA] (PMID 32406909)
- the compound promotes the reaction [G3BP1 protein binds to CSRP2 mRNA] (PMID 32406909)
- the compound promotes the reaction [G3BP1 protein binds to CSTF1 mRNA] (PMID 32406909)
- the compound inhibits the reaction [G3BP1 protein binds to CTBP2 protein] (PMID 32406909)
- the compound inhibits the reaction [G3BP1 protein binds to CTCF mRNA] (PMID 32406909)
- the compound inhibits the reaction [G3BP1 protein binds to CTDSPL2 mRNA] (PMID 32406909)
- the compound inhibits the reaction [G3BP1 protein binds to CTNNB1 mRNA] (PMID 32406909)
- RTKI cpd inhibits the reaction [the compound affects the localization of CTNNB1 protein] (PMID 17400267)
- CTSL protein affects the susceptibility to [Arsenic Trioxide results in increased abundance of the compound] (PMID 23968587)
- [CTSL protein affects the susceptibility to [Arsenic Trioxide results in increased abundance of the compound]] which affects the expression of TP53 protein (PMID 23968587)
- the compound inhibits the reaction [Fulvestrant results in increased expression of CTSO mRNA] (PMID 31646340)
- Fulvestrant inhibits the reaction [the compound results in increased expression of CTSO mRNA] (PMID 31646340)
- the compound inhibits the reaction [G3BP1 protein binds to CTTNBP2NL mRNA] (PMID 32406909)
- the compound promotes the reaction [G3BP1 protein binds to CUEDC2 mRNA] (PMID 32406909)
- the compound inhibits the reaction [G3BP1 protein binds to CUL2 protein] (PMID 32406909)
- the compound promotes the reaction [G3BP1 protein binds to CUL3 mRNA] (PMID 32406909)
- the compound inhibits the reaction [G3BP1 protein binds to CUL5 mRNA] (PMID 32406909)
- the compound inhibits the reaction [G3BP1 protein binds to CUL9 mRNA] (PMID 32406909)
- the compound inhibits the reaction [G3BP1 protein binds to CUX1 mRNA] (PMID 32406909)
- the compound inhibits the reaction [G3BP1 protein binds to CWC22 mRNA] (PMID 32406909)
- the compound promotes the reaction [G3BP1 protein binds to CWC27 mRNA] (PMID 32406909)
- the compound promotes the reaction [G3BP1 protein binds to CWF19L1 mRNA] (PMID 32406909)
- the compound inhibits the reaction [TNF protein results in increased expression of CXCL8 mRNA] (PMID 10775461)
- the compound promotes the reaction [lipopolysaccharide, E coli O55-B5 results in increased expression of CXCL8 mRNA] (PMID 25680285)
- the compound promotes the reaction [lipopolysaccharide, E coli O55-B5 results in increased secretion of CXCL8 protein] (PMID 25680285)
- [the compound results in increased activity of [NFKB1 protein binds to RELB protein]] which results in increased expression of CXCL8 mRNA (PMID 18418899)
- caffeic acid phenethyl ester inhibits the reaction [the compound results in decreased expression of CXCL8 mRNA] (PMID 16085347)
- CYBA protein promotes the reaction [the compound results in increased abundance of Superoxides] (PMID 10720412)
- the compound promotes the reaction [G3BP1 protein binds to CYC1 mRNA] (PMID 32406909)
- [the compound results in decreased activity of PARP1 protein] which affects the localization of CYCS protein (PMID 22387748)
- the compound inhibits the reaction [G3BP1 protein binds to CYFIP1 mRNA] (PMID 32406909)
- the compound inhibits the reaction [G3BP1 protein binds to CYFIP1 protein] (PMID 32406909)
- the compound inhibits the reaction [Fulvestrant results in increased expression of CYP19A1 mRNA] (PMID 31646340)
- the compound inhibits the reaction [Tetrachlorodibenzodioxin results in increased expression of CYP1A1 mRNA] (PMID 15630080)
- [sodium the compound results in increased abundance of the compound] which results in decreased expression of CYP1B1 mRNA (PMID 32076005)
- the compound inhibits the reaction [G3BP1 protein binds to CYP26B1 mRNA] (PMID 32406909)
- the compound promotes the reaction [G3BP1 protein binds to CYSTM1 mRNA] (PMID 32406909)
- the compound inhibits the reaction [G3BP1 protein binds to CYTH3 mRNA] (PMID 32406909)
- the compound promotes the reaction [G3BP1 protein binds to CYTOR mRNA] (PMID 32406909)
- the compound inhibits the reaction [G3BP1 protein binds to DAAM1 mRNA] (PMID 32406909)
- the compound promotes the reaction [G3BP1 protein binds to DANCR mRNA] (PMID 32406909)
- the compound promotes the reaction [TP53 protein binds to DAPK1 protein] (PMID 30177839)
- DAPK1 protein inhibits the reaction [the compound results in increased expression of MDM2 protein] (PMID 30177839)
- DAPK1 protein inhibits the reaction [the compound results in increased expression of MDM2 protein modified form] (PMID 30177839)
- DAPK1 protein promotes the reaction [the compound results in decreased expression of IKBKB mRNA] (PMID 30177839)
- DAPK1 protein promotes the reaction [the compound results in decreased expression of IKBKB protein] (PMID 30177839)
- DAPK1 protein promotes the reaction [the compound results in increased expression of ETS1 protein] (PMID 30177839)
- DAPK1 protein promotes the reaction [the compound results in increased expression of GADD45A protein] (PMID 30177839)
- DAPK1 protein promotes the reaction [the compound results in increased expression of TP53 protein] (PMID 30177839)
- DAPK1 protein promotes the reaction [the compound results in increased expression of TP53 protein modified form] (PMID 30177839)
- the compound promotes the reaction [G3BP1 protein binds to DARS1-AS1 mRNA] (PMID 32406909)
- the compound promotes the reaction [G3BP1 protein binds to DBF4 mRNA] (PMID 32406909)
- the compound promotes the reaction [G3BP1 protein binds to DBI mRNA] (PMID 32406909)
- the compound inhibits the reaction [G3BP1 protein binds to DBT mRNA] (PMID 32406909)
- the compound promotes the reaction [G3BP1 protein binds to DBT protein] (PMID 32406909)
- the compound promotes the reaction [G3BP1 protein binds to DCAKD mRNA] (PMID 32406909)
- the compound inhibits the reaction [G3BP1 protein binds to DCK mRNA] (PMID 32406909)
- the compound inhibits the reaction [G3BP1 protein binds to DCP2 mRNA] (PMID 32406909)
- the compound promotes the reaction [G3BP1 protein binds to DCTN3 mRNA] (PMID 32406909)
- the compound promotes the reaction [G3BP1 protein binds to DCTN5 protein] (PMID 32406909)
- the compound promotes the reaction [G3BP1 protein binds to DCTPP1 mRNA] (PMID 32406909)
- the compound promotes the reaction [G3BP1 protein binds to DCUN1D5 mRNA] (PMID 32406909)
- the compound inhibits the reaction [G3BP1 protein binds to DDHD1 mRNA] (PMID 32406909)
- the compound promotes the reaction [G3BP1 protein binds to DDIT3 mRNA] (PMID 32406909)
- Sirolimus inhibits the reaction [the compound results in increased expression of DDIT3 mRNA] (PMID 22215663)
- Sirolimus inhibits the reaction [the compound results in increased expression of DDIT3 protein] (PMID 22215663)
- SLC38A2 mutant form inhibits the reaction [the compound results in increased expression of DDIT3 mRNA] (PMID 22215663)
- SLC38A2 mutant form inhibits the reaction [the compound results in increased expression of DDIT3 protein] (PMID 22215663)
- [sodium the compound results in increased abundance of the compound] which results in increased expression of DDIT3 protein (PMID 38630284)
- the compound promotes the reaction [ELK1 protein binds to DDIT4 promoter] (PMID 16008523)
- GPX1 protein inhibits the reaction [the compound results in increased expression of DDIT4 mRNA] (PMID 16008523)
- SOD1 protein inhibits the reaction [the compound results in increased expression of DDIT4 mRNA] (PMID 16008523)
- the compound promotes the reaction [G3BP1 protein binds to DDT mRNA] (PMID 32406909)
- the compound inhibits the reaction [G3BP1 protein binds to DDX1 protein] (PMID 32406909)
- the compound inhibits the reaction [G3BP1 protein binds to DDX17 protein] (PMID 32406909)
- the compound inhibits the reaction [G3BP1 protein binds to DDX3X mRNA] (PMID 32406909)
- the compound inhibits the reaction [G3BP1 protein binds to DDX3X protein] (PMID 32406909)
- the compound promotes the reaction [G3BP1 protein binds to DDX42 protein] (PMID 32406909)
- the compound inhibits the reaction [G3BP1 protein binds to DDX5 protein] (PMID 32406909)
- the compound inhibits the reaction [G3BP1 protein binds to DDX60 mRNA] (PMID 32406909)
- the compound inhibits the reaction [G3BP1 protein binds to DDX60L mRNA] (PMID 32406909)
- the compound promotes the reaction [G3BP1 protein binds to DECR1 mRNA] (PMID 32406909)
- the compound inhibits the reaction [G3BP1 protein binds to DENND5A mRNA] (PMID 32406909)
- the compound promotes the reaction [G3BP1 protein binds to DERA mRNA] (PMID 32406909)
- the compound promotes the reaction [G3BP1 protein binds to DFFA mRNA] (PMID 32406909)
- the compound inhibits the reaction [G3BP1 protein binds to DGKA mRNA] (PMID 32406909)
- the compound inhibits the reaction [G3BP1 protein binds to DGKH mRNA] (PMID 32406909)
- the compound promotes the reaction [G3BP1 protein binds to DGUOK mRNA] (PMID 32406909)
- [sodium the compound results in increased abundance of the compound] which results in decreased expression of DHRS11 mRNA (PMID 38630284)
- the compound promotes the reaction [G3BP1 protein binds to DHRS2 mRNA] (PMID 32406909)
- [sodium the compound results in increased abundance of the compound] which results in increased expression of DHRS2 mRNA (PMID 23487506)
- [sodium the compound results in increased abundance of the compound] which results in decreased expression of DHRS9 mRNA (PMID 32076005)
- the compound inhibits the reaction [G3BP1 protein binds to DHX15 protein] (PMID 32406909)
- the compound promotes the reaction [G3BP1 protein binds to DIABLO mRNA] (PMID 32406909)
- the compound inhibits the reaction [G3BP1 protein binds to DIAPH2 mRNA] (PMID 32406909)
- the compound inhibits the reaction [G3BP1 protein binds to DICER1 mRNA] (PMID 32406909)
- the compound inhibits the reaction [G3BP1 protein binds to DIP2A mRNA] (PMID 32406909)
- the compound inhibits the reaction [G3BP1 protein binds to DIP2B mRNA] (PMID 32406909)
- the compound promotes the reaction [G3BP1 protein binds to DLAT protein] (PMID 32406909)
- the compound inhibits the reaction [G3BP1 protein binds to DLG1 mRNA] (PMID 32406909)
- the compound inhibits the reaction [G3BP1 protein binds to DLG5 mRNA] (PMID 32406909)
- the compound promotes the reaction [G3BP1 protein binds to DLGAP1-AS2 mRNA] (PMID 32406909)
- the compound promotes the reaction [G3BP1 protein binds to DLST protein] (PMID 32406909)
- the compound promotes the reaction [G3BP1 protein binds to DMAC1 mRNA] (PMID 32406909)
- the compound promotes the reaction [G3BP1 protein binds to DMAC2 mRNA] (PMID 32406909)
- the compound inhibits the reaction [G3BP1 protein binds to DMD mRNA] (PMID 32406909)
- the compound inhibits the reaction [G3BP1 protein binds to DNA2 mRNA] (PMID 32406909)
- the compound promotes the reaction [G3BP1 protein binds to DNAAF10 mRNA] (PMID 32406909)
- the compound inhibits the reaction [G3BP1 protein binds to DNAH1 mRNA] (PMID 32406909)
- the compound promotes the reaction [G3BP1 protein binds to DNAJB1 mRNA] (PMID 32406909)
- [sodium the compound results in increased abundance of the compound] which results in decreased expression of DNAJB1 mRNA (PMID 32076005)
- the compound promotes the reaction [G3BP1 protein binds to DNAJB14 mRNA] (PMID 32406909)
- [sodium the compound results in increased abundance of the compound] which results in increased expression of DNAJB4 mRNA (PMID 32076005)
- the compound inhibits the reaction [G3BP1 protein binds to DNAJC13 mRNA] (PMID 32406909)
- the compound promotes the reaction [G3BP1 protein binds to DNAL1 mRNA] (PMID 32406909)
- the compound promotes the reaction [G3BP1 protein binds to DNM2 protein] (PMID 32406909)
- the compound inhibits the reaction [G3BP1 protein binds to DNMBP mRNA] (PMID 32406909)
- the compound inhibits the reaction [G3BP1 protein binds to DNMT3B mRNA] (PMID 32406909)
- the compound inhibits the reaction [G3BP1 protein binds to DOCK1 mRNA] (PMID 32406909)
- the compound inhibits the reaction [G3BP1 protein binds to DOCK10 mRNA] (PMID 32406909)
- the compound inhibits the reaction [G3BP1 protein binds to DOCK11 mRNA] (PMID 32406909)
- the compound inhibits the reaction [G3BP1 protein binds to DOCK4 mRNA] (PMID 32406909)
- the compound inhibits the reaction [G3BP1 protein binds to DOCK5 mRNA] (PMID 32406909)
- the compound inhibits the reaction [G3BP1 protein binds to DOCK6 mRNA] (PMID 32406909)
- the compound inhibits the reaction [G3BP1 protein binds to DOCK7 mRNA] (PMID 32406909)
- the compound inhibits the reaction [G3BP1 protein binds to DOCK9 mRNA] (PMID 32406909)
- the compound inhibits the reaction [G3BP1 protein binds to DOP1B mRNA] (PMID 32406909)
- the compound promotes the reaction [G3BP1 protein binds to DPCD mRNA] (PMID 32406909)
- the compound inhibits the reaction [G3BP1 protein binds to DPP8 mRNA] (PMID 32406909)
- the compound inhibits the reaction [G3BP1 protein binds to DPP9 mRNA] (PMID 32406909)
- the compound inhibits the reaction [G3BP1 protein binds to DPY19L4 mRNA] (PMID 32406909)
- the compound promotes the reaction [G3BP1 protein binds to DPY30 mRNA] (PMID 32406909)
- EP300 protein affects the reaction [the compound results in increased expression of DRAM1 protein] (PMID 33097607)
- the compound promotes the reaction [G3BP1 protein binds to DRG1 mRNA] (PMID 32406909)
- the compound inhibits the reaction [G3BP1 protein binds to DROSHA mRNA] (PMID 32406909)
- [sodium the compound results in increased abundance of the compound] which results in decreased expression of DSC1 mRNA (PMID 32076005)
- U 0126 inhibits the reaction [[sodium the compound results in increased abundance of the compound] which results in decreased expression of DSC1 mRNA] (PMID 32076005)
- 2-tert-butyl-9-fluoro-3,6-dihydro-7H-benz(h)imidazo(4,5-f)isoquinoline-7-one promotes the reaction [[sodium the compound results in increased abundance of the compound] which results in decreased expression of DSG1 mRNA] (PMID 32076005)
- Hydrocortisone inhibits the reaction [[sodium the compound results in increased abundance of the compound] which results in decreased expression of DSG1 mRNA] (PMID 32076005)
- [sodium the compound results in increased abundance of the compound] which results in decreased expression of DSG1 mRNA (PMID 32076005)
- U 0126 inhibits the reaction [[sodium the compound results in increased abundance of the compound] which results in decreased expression of DSG1 mRNA] (PMID 32076005)
- the compound inhibits the reaction [G3BP1 protein binds to DST mRNA] (PMID 32406909)
- the compound promotes the reaction [G3BP1 protein binds to DSTN mRNA] (PMID 32406909)
- the compound inhibits the reaction [G3BP1 protein binds to DSTYK mRNA] (PMID 32406909)
- the compound promotes the reaction [G3BP1 protein binds to DTD1 mRNA] (PMID 32406909)
- the compound promotes the reaction [G3BP1 protein binds to DTWD1 mRNA] (PMID 32406909)
- the compound promotes the reaction [G3BP1 protein binds to DTYMK mRNA] (PMID 32406909)
- the compound promotes the reaction [G3BP1 protein binds to DUSP1 mRNA] (PMID 32406909)
- [sodium the compound results in increased abundance of the compound] which results in increased expression of DUSP1 mRNA (PMID 38630284)
- trichostatin A promotes the reaction [the compound results in increased expression of DUSP1 mRNA] (PMID 11689710)
- the compound promotes the reaction [G3BP1 protein binds to DUT mRNA] (PMID 32406909)
- the compound inhibits the reaction [G3BP1 protein binds to DYNC1H1 mRNA] (PMID 32406909)
- the compound promotes the reaction [G3BP1 protein binds to DYNC1LI1 mRNA] (PMID 32406909)
- the compound inhibits the reaction [G3BP1 protein binds to DYNC1LI2 mRNA] (PMID 32406909)
- the compound promotes the reaction [G3BP1 protein binds to DYNLL1 mRNA] (PMID 32406909)
- the compound promotes the reaction [G3BP1 protein binds to DYNLRB1 mRNA] (PMID 32406909)
- the compound inhibits the reaction [G3BP1 protein binds to DYRK1A mRNA] (PMID 32406909)
- the compound inhibits the reaction [G3BP1 protein binds to DYRK2 mRNA] (PMID 32406909)
- the compound inhibits the reaction [G3BP1 protein binds to DYSF mRNA] (PMID 32406909)
- the compound inhibits the reaction [G3BP1 protein binds to DZIP1L mRNA] (PMID 32406909)
- the compound inhibits the reaction [G3BP1 protein binds to E2F7 mRNA] (PMID 32406909)
- the compound inhibits the reaction [G3BP1 protein binds to E2F8 mRNA] (PMID 32406909)
- the compound promotes the reaction [G3BP1 protein binds to EBP mRNA] (PMID 32406909)
- the compound promotes the reaction [G3BP1 protein binds to ECHS1 mRNA] (PMID 32406909)
- the compound promotes the reaction [G3BP1 protein binds to ECI2 mRNA] (PMID 32406909)
- the compound inhibits the reaction [G3BP1 protein binds to ECPAS mRNA] (PMID 32406909)
- the compound inhibits the reaction [G3BP1 protein binds to ECT2 mRNA] (PMID 32406909)
- the compound inhibits the reaction [G3BP1 protein binds to EEA1 mRNA] (PMID 32406909)
- the compound promotes the reaction [G3BP1 protein binds to EEF1A1 mRNA] (PMID 32406909)
- the compound promotes the reaction [G3BP1 protein binds to EEF1B2 mRNA] (PMID 32406909)
- the compound promotes the reaction [G3BP1 protein binds to EEF1B2 protein] (PMID 32406909)
- the compound promotes the reaction [G3BP1 protein binds to EEF1G mRNA] (PMID 32406909)
- the compound promotes the reaction [G3BP1 protein binds to EEF1G protein] (PMID 32406909)
- the compound inhibits the reaction [G3BP1 protein binds to EEIG1 mRNA] (PMID 32406909)
- PPP1R15A protein inhibits the reaction [the compound results in increased secretion of EFEMP1 protein mutant form] (PMID 22872678)
- the compound promotes the reaction [G3BP1 protein binds to EFHD2 protein] (PMID 32406909)
- the compound inhibits the reaction [Fulvestrant results in increased expression of EFNA5 mRNA] (PMID 31646340)
- the compound inhibits the reaction [G3BP1 protein binds to EFR3A mRNA] (PMID 32406909)
- 1-methylpropyl-2-imidazolyl disulfide promotes the reaction [the compound results in increased expression of and results in increased secretion of EGF protein] (PMID 36343453)
- 2-(4-morpholinyl)-8-phenyl-4H-1-benzopyran-4-one inhibits the reaction [the compound results in increased expression of and results in increased secretion of EGF protein] (PMID 36343453)
- 2-tert-butylhydroquinone inhibits the reaction [the compound results in increased expression of and results in increased secretion of EGF protein] (PMID 36343453)
- the compound results in increased expression of and results in increased secretion of EGF protein (PMID 36343453)
- Auranofin promotes the reaction [the compound results in increased expression of and results in increased secretion of EGF protein] (PMID 36343453)
- Buthionine Sulfoximine promotes the reaction [the compound results in increased expression of and results in increased secretion of EGF protein] (PMID 36343453)
- EGFR affects the reaction [the compound results in increased secretion of EGF protein] (PMID 31773452)
- ERBB2 affects the reaction [the compound results in increased secretion of EGF protein] (PMID 31773452)
- Melatonin inhibits the reaction [the compound results in increased expression of and results in increased secretion of EGF protein] (PMID 36343453)
- pyrazolanthrone inhibits the reaction [the compound results in increased expression of and results in increased secretion of EGF protein] (PMID 36343453)
- pyrrolidine dithiocarbamic acid inhibits the reaction [the compound results in increased expression of and results in increased secretion of EGF protein] (PMID 36343453)
- ruscogenin inhibits the reaction [the compound results in increased expression of and results in increased secretion of EGF protein] (PMID 36343453)
- U 0126 inhibits the reaction [the compound results in increased expression of and results in increased secretion of EGF protein] (PMID 36343453)
- the compound inhibits the reaction [G3BP1 protein binds to EGFR mRNA] (PMID 32406909)
- the compound results in increased expression of and results in increased phosphorylation of EGFR protein (PMID 31773452)
- EGFR affects the reaction [the compound results in decreased expression of IL6 protein] (PMID 31773452)
- EGFR affects the reaction [the compound results in decreased expression of NDRG1 protein] (PMID 31773452)
- EGFR affects the reaction [the compound results in increased expression of PCNA protein] (PMID 31773452)
- EGFR affects the reaction [the compound results in increased expression of PTGS2 protein] (PMID 31773452)
- EGFR affects the reaction [the compound results in increased secretion of TGFA protein] (PMID 31773452)
- EGFR affects the susceptibility to the compound (PMID 31773452)
- EGFR protein affects the reaction [the compound results in increased activity of MAPK1 protein] (PMID 14674888)
- EGFR protein affects the reaction [the compound results in increased activity of MAPK3 protein] (PMID 14674888)
- the compound promotes the reaction [G3BP1 protein binds to EGR1 mRNA] (PMID 32406909)
- Fulvestrant inhibits the reaction [the compound results in increased expression of EGR3 mRNA] (PMID 31646340)
- [sodium the compound results in increased abundance of the compound] which results in decreased expression of EGR3 mRNA (PMID 32076005)
- [sodium the compound results in increased abundance of the compound] which results in decreased expression of EHF mRNA (PMID 32076005)
- the compound inhibits the reaction [G3BP1 protein binds to EHMT1 mRNA] (PMID 32406909)
- the compound promotes the reaction [G3BP1 protein binds to EIF1 mRNA] (PMID 32406909)
- the compound promotes the reaction [G3BP1 protein binds to EIF1AY protein] (PMID 32406909)
- the compound promotes the reaction [G3BP1 protein binds to EIF1B mRNA] (PMID 32406909)
- EIF2AK1 protein affects the reaction [the compound results in increased phosphorylation of EIF2S1 protein] (PMID 34390821)
- EIF2AK1 protein promotes the reaction [the compound results in increased phosphorylation of EIF2S1 protein] (PMID 25446091)
- the compound inhibits the reaction [G3BP1 protein binds to EIF2AK2 mRNA] (PMID 32406909)
- the compound promotes the reaction [G3BP1 protein binds to EIF2D protein] (PMID 32406909)
- [the compound co-treated with G3BP1 protein] results in increased phosphorylation of EIF2S1 protein (PMID 38734221)
- the compound promotes the reaction [G3BP1 protein binds to EIF2S1 mRNA] (PMID 32406909)
- [the compound results in increased phosphorylation of EIF2S1 protein] which results in decreased expression of MCL1 protein (PMID 17553788)
- PPP1R15A protein inhibits the reaction [the compound results in increased phosphorylation of EIF2S1 protein] (PMID 22872678)
- the compound promotes the reaction [G3BP1 protein binds to EIF2S2 mRNA] (PMID 32406909)
- the compound inhibits the reaction [G3BP1 protein binds to EIF3A mRNA] (PMID 32406909)
- the compound promotes the reaction [G3BP1 protein binds to EIF3E mRNA] (PMID 32406909)
- the compound promotes the reaction [G3BP1 protein binds to EIF3F mRNA] (PMID 32406909)
- the compound promotes the reaction [G3BP1 protein binds to EIF3G protein] (PMID 32406909)
- the compound promotes the reaction [G3BP1 protein binds to EIF3I mRNA] (PMID 32406909)
- the compound promotes the reaction [G3BP1 protein binds to EIF3K mRNA] (PMID 32406909)
- the compound promotes the reaction [G3BP1 protein binds to EIF3K protein] (PMID 32406909)
- the compound promotes the reaction [G3BP1 protein binds to EIF3L mRNA] (PMID 32406909)
- the compound promotes the reaction [G3BP1 protein binds to EIF3M mRNA] (PMID 32406909)
- 2-(2-amino-3-methoxyphenyl)-4H-1-benzopyran-4-one inhibits the reaction [the compound results in increased phosphorylation of EIF4E protein] (PMID 12781867)
- 2-(4-morpholinyl)-8-phenyl-4H-1-benzopyran-4-one inhibits the reaction [the compound results in increased phosphorylation of EIF4E protein] (PMID 12781867)
- the compound promotes the reaction [EIF4E protein binds to EIF4G1 protein] (PMID 12781867)
- CGP 57380 inhibits the reaction [the compound results in increased phosphorylation of EIF4E protein] (PMID 12781867)
- MAPK14 protein affects the reaction [the compound promotes the reaction [EIF4E protein binds to EIF4G1 protein]] (PMID 12781867)
- MAPK14 protein mutant form inhibits the reaction [CGP 57380 inhibits the reaction [the compound results in increased phosphorylation of EIF4E protein]] (PMID 12781867)
- MAPK14 protein mutant form inhibits the reaction [SB 203580 inhibits the reaction [the compound results in increased phosphorylation of EIF4E protein]] (PMID 12781867)
- SB 203580 inhibits the reaction [the compound results in increased phosphorylation of EIF4E protein] (PMID 12781867, 9545260)
- U 0126 inhibits the reaction [the compound results in increased phosphorylation of EIF4E protein] (PMID 12781867)
- the compound inhibits the reaction [G3BP1 protein binds to EIF4E3 mRNA] (PMID 32406909)
- the compound promotes the reaction [G3BP1 protein binds to EIF4EBP1 mRNA] (PMID 32406909)
- the compound promotes the reaction [G3BP1 protein binds to EIF4G1 protein] (PMID 32406909)
- the compound inhibits the reaction [G3BP1 protein binds to EIF4G3 mRNA] (PMID 32406909)
- the compound promotes the reaction [G3BP1 protein binds to EIF4H protein] (PMID 32406909)
- the compound promotes the reaction [G3BP1 protein binds to EIF5A mRNA] (PMID 32406909)
- EIF5A protein affects the susceptibility to the compound (PMID 20376341)
- the compound promotes the reaction [G3BP1 protein binds to EIF6 protein] (PMID 32406909)
- the compound promotes the reaction [G3BP1 protein binds to EIPR1 mRNA] (PMID 32406909)
- the compound inhibits the reaction [G3BP1 protein binds to ELF1 mRNA] (PMID 32406909)
- [sodium the compound results in increased abundance of the compound] which results in decreased expression of ELF3 mRNA (PMID 32076005)
- the compound promotes the reaction [G3BP1 protein binds to ELK3 mRNA] (PMID 32406909)
- the compound inhibits the reaction [G3BP1 protein binds to ELL2 mRNA] (PMID 32406909)
- the compound promotes the reaction [G3BP1 protein binds to ELOB mRNA] (PMID 32406909)
- the compound promotes the reaction [G3BP1 protein binds to ELOB protein] (PMID 32406909)
- the compound promotes the reaction [G3BP1 protein binds to ELOC mRNA] (PMID 32406909)

Compound: arsenite (MeSH C015001)
